RLR, TLR and JAK-STAT signalling pathways and interference of signalling pathways by structural and non-structural proteins of coronaviruses
An Overview of Current Knowledge of Deadly CoVs and Their Interface with Innate Immunity. Yamei Zhang, et al. Viruses. 2021 Apr;13(4):560. PMC8066579, F4

The RLR, TLR and JAK-STAT signalling pathways and interference of signalling pathways by structural and non-structural proteins of coronaviruses. Endosomal TLR3 and TLR7 recognise dsRNA and ssRNA, respectively, leading to activation of NF-κB, which can promote the expression of pro-inflammatory cytokines. TLR3 also triggers IRF-3 activation leading to IFN production. In the JAK-STAT pathway, binding of the receptor leads to its autophosphorylation. Then, Tyk2 and JAK1, which are bound to the intracellular domain of IFNAR, are activated and cause subsequent phosphorylation of STAT1 and STAT2. Phosphorylated STAT1 and STAT2 dimerise and associate with a transcriptional regulator IFR9 (IFN regulatory factor 9), forming the heterotrimeric transcriptional factor complex IFN-stimulated gene factor 3 (ISGF3). Then, ISGF3 translocates to the nucleus and binds to the ISRE promoter of target ISGs. Several coronavirus proteins, which evade anti-viral immune response, are also shown.

Candidate Homo sapiens genes, from OCR of the figure and alias matching: TYK2, MAVS, STAT3, STAT1, STAT2, TLR7, TLR3, NPL, TRAF3, TRAF6, MYD88, IRF9, TANK, IL2
